A human disease entry

Genes
NPR3 (natriuretic peptide receptor 3)

The disease described above: Boudin-Mortier syndrome
KEGG disease H02654
Category: Congenital malformation

Boudin-Mortier syndrome is a novel syndrome characterized by tall stature, long digits, and variable connective tissue abnormalities, including aortic dilatation and joint hypermobility. It has been reported that mutations in NPR3 cause this disease. NPR3 encodes the atrial natriuretic peptide clearance receptor.

Classification
Human diseases in ICD-11 classification > 20 Developmental anomalies > Multiple developmental anomalies or syndromes > LD28  Syndromes with connective tissue involvement as a major feature

Cross-references
ICD-11: LD28.Y
OMIM: 619543

References
Boudin E et al. Bi-allelic Loss-of-Function Mutations in the NPR-C Receptor Result in Enhanced Growth and Connective Tissue Abnormalities. Am J Hum Genet 103:288-295 (2018) doi:10.1016/j.ajhg.2018.06.007
